Relations of Homo sapiens NFAT5 in Comparative Toxicogenomics Database, through Pathway Commons
Pathway Commons computed the links between genes from records about chemicals. Many just mean that two genes share a chemical or a treatment in the cited papers.

NFAT5 changes the state of CASP1 [PMID 18403674, 18604214, 23263486]; CCL2 [PMID 19158351, 23263486]; FGF2 [PMID 26800359]; IL1B [PMID 18403674, 18604214, 21051542, 23263486, 36850003]; IL1RN [PMID 23263486, 36850003]; IL6 [PMID 23263486, 36850003]; PARP1 [PMID 23263486, 31152818]; PYCARD [PMID 23263486, 29960001]; TGFB1 [PMID 23263486, 27542954].
NFAT5 controls expression of FGF2 [PMID 26800359].
NFAT5 controls production of 7,9-dihydro-1H-purine-2,6,8(3H)-trione [PMID 23263486].
NFAT5 has its expression controlled by ESR1 [PMID 20884965]; INS [PMID 28628672]; NOG [PMID 27188386].
NFAT5 has its state changed by CXCL8 [PMID 25435355, 28238931]; HSPA1A [PMID 25435355, 31730894].
NFAT5 is affected by (-)-demecolcine [PMID 23649840]; 14-Deoxy-11,12-didehydroandrographolide [PMID 22101062]; 17beta-estradiol [PMID 21632981, 32145629, 35192832]; 3-isobutyl-1-methyl-7H-xanthine [PMID 28628672]; 4,4'-sulfonyldiphenol [PMID 28628672]; 7,9-dihydro-1H-purine-2,6,8(3H)-trione [PMID 30651350]; Aroclor 1254 [PMID 16934159]; Copper [PMID 20971185]; Delta(9)-tetrahydrocannabinol [PMID 16597638]; Resveratrol [PMID 25667456]; S-(1,2-dichlorovinyl)-L-cysteine [PMID 35811015]; Selenium [PMID 19244175]; Vincristine [PMID 23649840]; Vitamin E [PMID 19244175]; acrolein [PMID 32699268]; acrylamide [PMID 32763439]; all-trans-retinoic acid [PMID 21934132, 33167477]; alpha-pinene [PMID 32699268]; apigenin [PMID 26800359]; benzene [PMID 20359517]; benzo[a]pyrene [PMID 25435355, 27901495]; bisphenol A [PMID 28628672]; bisphenol F [PMID 28628672]; butanal [PMID 26079696]; cadmium atom [PMID 35301059].
NFAT5 is affected by cadmium dichloride [PMID 26472689]; caffeine [PMID 35688186]; copper(II) sulfate [PMID 19549813]; coumarin [PMID 35688186]; crocidolite asbestos [PMID 18687144, 19446018]; cyclosporin A [PMID 21632981]; dexamethasone [PMID 28628672]; dichloromethane [PMID 20359517]; dorsomorphin [PMID 27188386]; endosulfan [PMID 26615145]; ethyl methanesulfonate [PMID 23649840]; ethylbenzene [PMID 20359517]; formaldehyde [PMID 16111024, 23649840]; geldanamycin [PMID 26705709]; genistein [PMID 20884965]; geraniol [PMID 27683099]; indometacin [PMID 28628672]; lipopolysaccharide [PMID 23867654, 35811015]; luteolin [PMID 26800359]; maleic acid [PMID 28392987]; methotrexate [PMID 17400583]; methyl methanesulfonate [PMID 23649840]; methylmercury chloride [PMID 28001369]; myxothiazol [PMID 16303854]; o-xylene [PMID 20359517].
NFAT5 is affected by oxybenzone [PMID 36581016]; ozone [PMID 27206323, 32699268]; phenylmercury acetate [PMID 26272509, 27188386]; quartz [PMID 27917503]; quercetin [PMID 21632981, 26800359]; reactive oxygen species [PMID 16303854]; rotenone [PMID 16303854]; sodium chloride [PMID 16303854, 20823374, 23867654, 26800359, 37992803]; sunitinib [PMID 31533062]; testosterone enanthate [PMID 17440010]; thimerosal [PMID 27188386]; toluene [PMID 20359517]; trichloroethene [PMID 20359517]; trichostatin A [PMID 24935251, 26272509, 27188386]; urethane [PMID 28818685]; valproic acid [PMID 29501571]; volatile organic compound [PMID 32699268]; vorinostat [PMID 26272509, 27188386].